Possible Homo sapiens genes, matched automatically to the figure's text: FGF4, GRB2, GAB1, GSK3B, NANOG, FRS2

Caption: FGF signaling pathway in mouse, rat and human ESC self-renewal. Autocrine FGF4 in ESCs primarily activate RAS–MEK–ERK signaling cascade that promotes differentiation of mouse/rat ESCs into endoderm lineages. Therefore, small molecule inhibitors that block FGF/ERK signaling promote pluripotency. In contrast, mouse EpiSCs and human ESCs require FGF signaling for self-renewal
Paper: Molecular basis of embryonic stem cell self-renewal: from signaling pathways to pluripotency network. Guanyi Huang, et al. Cell Mol Life Sci. ;72(9):1741-1757. PMC4809369, F4
Pathway figure: FGF signaling pathway in mouse, rat and human ESC self-renewal
